Reaction: NADH (MNXM10) + 2 H(+) (MNXM1) + 4-nitrobenzoate (MNXM8152) = 4-nitrobenzaldehyde (MNXM8151) + NAD(+) (MNXM8) + H2O (WATER)
Mass and charge balanced.
Compounds:
- NADH (MNXM10; chebi:57945), C21H27N7O14P2, charge -2, SMILES NC(=O)C1=CN([C@@H]2O[C@H](COP(=O)([O-])OP(=O)([O-])OC[C@H]3O[C@@H](N4C=NC5=C4N=CN=C5N)[C@H](O)[C@@H]3O)[C@@H](O)[C@H]2O)C=CC1
- H(+) (MNXM1; mnx:PROTON), H, charge 1, SMILES [H+]
- 4-nitrobenzoate (MNXM8152; chebi:142863), C7H4NO4, charge -1, SMILES O=C([O-])C1=CC=C([N+](=O)[O-])C=C1
- 4-nitrobenzaldehyde (MNXM8151; chebi:66926), C7H5NO3, charge 0, SMILES O=CC1=CC=C([N+](=O)[O-])C=C1
- NAD(+) (MNXM8; chebi:57540), C21H26N7O14P2, charge -1, SMILES NC(=O)C1=CC=C[N+]([C@@H]2O[C@H](COP(=O)([O-])OP(=O)([O-])OC[C@H]3O[C@@H](N4C=NC5=C4N=CN=C5N)[C@H](O)[C@@H]3O)[C@@H](O)[C@H]2O)=C1
- H2O (WATER; mnx:WATER), H2O, charge 0, SMILES [H]O[H]

The same reaction in each source database:
- MetaCyc: 4-nitrobenzaldehyde + H2O + NAD+ => 4-nitrobenzoate + NADH + 2 H+
- Rhea: 4-nitrobenzaldehyde + NAD(+) + H2O = 4-nitrobenzoate + NADH + 2 H(+)
- SABIO-RK: NAD+ + H2O + p-Nitrobenzaldehyde = NADH + H+ + p-Nitrobenzoate
- ModelSEED: H2O + NAD + 4-nitrobenzaldehyde = NADH + 2 H+ + 4-Nitrobenzoic acid

Names: R363-RXN.c; aminobutyraldehyde dehydrogenase; succinate-semialdehyde dehydrogenase (NAD(+)); aryl-aldehyde dehydrogenase; aldehyde dehydrogenase (NAD(+)); aldehyde dehydrogenase [NAD(P)(+)]; L-glutamate gamma-semialdehyde dehydrogenase
EC numbers: 1.2.1.19 (aminobutyraldehyde dehydrogenase); 1.2.1.24 (succinate-semialdehyde dehydrogenase (NAD(+))); 1.2.1.29 (aryl-aldehyde dehydrogenase); 1.2.1.3 (aldehyde dehydrogenase (NAD(+))); 1.2.1.5 (aldehyde dehydrogenase [NAD(P)(+)]); 1.2.1.88 (L-glutamate gamma-semialdehyde dehydrogenase)
Source identifiers: MetaCyc R363-RXN, Rhea 80363, SABIO-RK 6962, ModelSEED rxn20713
MetaNetX MNXR116218
